camphorquinone
Mus musculus, Comparative Toxicogenomics Database, MeSH C553149

Interactions in context:
- AKR1C20 protein results in increased metabolism of camphorquinone (PMID 16508162)
